A human disease entry

Genes:
* ACO2 (aconitase 2)

Pathways:
* Citrate cycle (TCA cycle) (hsa00020)
* Glyoxylate and dicarboxylate metabolism (hsa00630)

Networks:
* Citrate cycle and pyruvate metabolism (nt06031)

The disease described above: Infantile cerebellar-retinal degeneration
KEGG disease H02113
Category: Inherited metabolic disorder; Nervous system disease

Infantile cerebellar-retinal degeneration (ICRD) is a disorder characterized by profound psychomotor retardation and progressive visual loss, including optic nerve and retinal atrophy. Recently, missense mutations in a TCA enzyme, mitochondrial aconitase (ACO2), catalysing interconversion of citrate into isocitrate, have been reported in a sibship with infantile-onset encephalopathy, optic nerve involvement, and cerebellar atrophy.

Classification:
* Human diseases in ICD-11 classification > 05 Endocrine, nutritional or metabolic diseases > Metabolic disorders > Inborn errors of metabolism > 5C53  Inborn errors of energy metabolism
* Pathway-based classification of diseases > Carbohydrate metabolism > nt06031  Citrate cycle and pyruvate metabolism

Cross-references:
* ICD-11: 5C53.1
* OMIM: 614559

References:
* Spiegel R et al. Infantile cerebellar-retinal degeneration associated with a mutation in mitochondrial aconitase, ACO2. Am J Hum Genet 90:518-23 (2012) doi:10.1016/j.ajhg.2012.01.009
* Metodiev MD et al. Mutations in the tricarboxylic acid cycle enzyme, aconitase 2, cause either isolated or syndromic optic neuropathy with encephalopathy and cerebellar atrophy. J Med Genet 51:834-8 (2014) doi:10.1136/jmedgenet-2014-102532
